Reaction: 2 H(+) + 2'-deoxyadenosine + phosphate = 2'-deoxyadenosine 3'-monophosphate + H2O
Mass and charge balanced.
Compounds:
- H(+) (MNXM1; mnx:PROTON), H, charge 1, SMILES [H+]
- 2'-deoxyadenosine (MNXM625; chebi:17256), C10H13N5O3, charge 0, SMILES NC1=NC=NC2=C1N=CN2[C@H]1C[C@H](O)[C@@H](CO)O1
- phosphate (MNXM9; chebi:43474), HO4P, charge -2, SMILES [H]OP(=O)([O-])[O-]
- 2'-deoxyadenosine 3'-monophosphate (MNXM34207; chebi:580387), C10H14N5O6P, charge 0, SMILES NC1=C2N=CN([C@H]3C[C@H](OP(=O)(O)O)[C@@H](CO)O3)C2=NC=N1
- H2O (WATER; mnx:WATER), H2O, charge 0, SMILES [H]O[H]

The same reaction in each source database:
- MetaCyc: 2'-deoxyadenosine 3'-monophosphate + H2O => 2'-deoxyadenosine + phosphate
- SABIO-RK: H2O + 2'-Deoxyadenosine 3'-phosphate = Phosphate + Deoxyadenosine
- ModelSEED: H2O + 2'-Deoxy-3'-adenosine monophosphate = Phosphate + Deoxyadenosine

Names: acid phosphatase; deoxynucleotide 3'-phosphatase
EC numbers: 3.1.3.2 (acid phosphatase); 3.1.3.34 (deoxynucleotide 3'-phosphatase)
Source identifiers: MetaCyc RXN-14524, SABIO-RK 8203, ModelSEED rxn41662
MetaNetX MNXR118744
